Reaction: Tamoxifen + NADPH + Oxygen + H+ <=> Hydroxytamoxifen + NADP+ + H2O
KEGG reaction R08267

## Equation
Tamoxifen + NADPH + Oxygen + H+ <=> Hydroxytamoxifen + NADP+ + H2O

## Compounds
  H2O (C00001, H2O)
  NADPH (C00005, C21H30N7O17P3)
  NADP+ (C00006, C21H29N7O17P3)
  Oxygen (C00007, O2)
  H+ (C00080, H)
  Hydroxytamoxifen (C05011, C26H29NO2)
  Tamoxifen (C07108, C26H29NO)

## Substrate-product pairs
  NADPH / NADP+ (RC00001)
  Hydroxytamoxifen / Tamoxifen (RC00490)

## Pathways
  Drug metabolism - cytochrome P450 (map00982)

## Enzymes
  unspecific monooxygenase (EC 1.14.14.1)
  (EC 1.14.14.-)

## Orthologs
  cytochrome P450 family 2 subfamily D6 (CYP2D6, K17712): human 107987478, CYP2D6, CYP2D7
  cytochrome P450 family 2 subfamily C9 (CYP2C9, K17719): human CYP2C9

## Comment
  CYP2D6, CYP2C9
